sucrose synthesis, sucrose degradation, gluconeogenesis in Arabidopsis thaliana
Subsystem of OptFlux repository model Arabidopsis_core_model, a genome-scale metabolic model of Arabidopsis thaliana. It holds 1 reaction and 3 genes.

1. G6P isomerase, EC 5.3.1.9
   Fructose 6-phosphate <-> Glucose 6-phosphate  (cytosol)
   Genes: 2*(PGI1 [AT4G24620] or AT5G42740)

Genes: 2*, PGI1, AT5G42740